Target: hsa-miR-221*
Organism: Homo sapiens
Identifier: MIMAT0004568

Regulation collected from pathway and interaction resources:
- JUN (Transcription factor Jun) induces transcription of hsa-miR-221* [TransmiR; PMID 21245048, 21706050, 24295494]
- FOSL1 (Fos-related antigen 1) induces transcription of hsa-miR-221* [TransmiR; PMID 21673316, 21868360]
- MITF (Microphthalmia-associated transcription factor) activates (majority of sources) or inhibits hsa-miR-221* [TransmiR; PMID 19056895, 26236014]
- MYC (Myc proto-oncogene protein) activates (majority of sources) or inhibits hsa-miR-221* [TransmiR; PMID 17943719, 26817819]
- ATOH8 (Transcription factor ATOH8) represses transcription of hsa-miR-221* [TransmiR; PMID 27780851]
- BANP (Protein BANP) represses transcription of hsa-miR-221* [TransmiR; PMID 23876508]
- CBFB (Core-binding factor subunit beta) regulates transcription of hsa-miR-221* [TransmiR; PMID 25612891]
- ESR1 (Estrogen receptor) induces transcription of hsa-miR-221* [TransmiR; PMID 20388878]
- GATA2 (Endothelial transcription factor GATA-2) represses transcription of hsa-miR-221* [TransmiR; PMID 27780851]
- HOXB7 (Homeobox protein Hox-B7) induces transcription of hsa-miR-221* [TransmiR; PMID 23400877]
- MYCN (N-myc proto-oncogene protein) induces transcription of hsa-miR-221* [TransmiR; PMID 17943719]
- NFKB2 (Nuclear factor NF-kappa-B p100 subunit) induces transcription of hsa-miR-221* [TransmiR; PMID 26455434]
- PBX2 (Pre-B-cell leukemia transcription factor 2) induces transcription of hsa-miR-221* [TransmiR; PMID 23400877]
- PSMD9 (26S proteasome non-ATPase regulatory subunit 9) regulates transcription of hsa-miR-221* [TransmiR; PMID 20203269]
- RBPJ (Recombining binding protein suppressor of hairless) represses transcription of hsa-miR-221* [TransmiR; PMID 26236014]
- RELA (Transcription factor p65) induces transcription of hsa-miR-221* [TransmiR; PMID 21245048]
- RELB (Transcription factor RelB) induces transcription of hsa-miR-221* [TransmiR; PMID 26455434]
- RUNX1 (Runt-related transcription factor 1) regulates transcription of hsa-miR-221* [TransmiR; PMID 25612891]
- RUNX1T1 (Protein CBFA2T1) represses transcription of hsa-miR-221* [TransmiR; PMID 25612891]
- SNAI2 (Zinc finger protein SNAI2) induces transcription of hsa-miR-221* [TransmiR; PMID 23939688]
- SRSF1 (Serine/arginine-rich splicing factor 1) induces transcription of hsa-miR-221* [TransmiR; PMID 20385090]
- TP53 (Cellular tumor antigen p53) induces transcription of hsa-miR-221* [TransmiR; PMID 24256616]
- ZBTB16 (Zinc finger and BTB domain-containing protein 16) represses transcription of hsa-miR-221* [TransmiR; PMID 18417445]